CLINT1 (clathrin interactor 1)
Signalling relations curated in SPIKE. Organism: Homo sapiens.

Upstream: MIR145 inhibits (-) CLINT1. Luciferase activity assay [Ostenfeld 2010, PMID 19915607]
Interacts with: MAP1LC3B [PMID 20562859]; MAP1LC3A [PMID 20562859]; CFTR (Y2H) [PMID 17145710]; GABARAPL1 [PMID 20562859]